Possible Homo sapiens genes, matched automatically to the figure's text: TNFRSF21, DIABLO, NTRK2, NGFR, NTRK1

Caption: The aberrant activation of caspase-6 that is seen in animal models and patients of both HD and AD could be mediated through multiple pathways: 1) Excitotoxicity, as described above, leads to an excessive influx of Ca2+, which can depolarize mitochondria and lead to caspase activation. 2) Aberrant signalling through trophic receptors or death receptors as outlined can result a release of cytochrome c and Smac/Diablo from mitochondria, which activate caspase-9 and inhibit Bcl-2 as well as IAP proteins. These events lead to a subsequent activation of caspase-6 by both blocking of inhibitory pathways as well as direct activation through caspase-9. 3) Caspase-6 and -3 could furthermore be activated through the intrinsic pathway, since evidence for DNA and mitochondrial damage, ER stress and protein misfolding as well as oxidative stress is found in AD and HD patients and animal models. Degradation of caspase-6 through the proteasome reduces its activity. Therapeutic targets are highlighted in red.
Paper: Convergent pathogenic pathways in Alzheimer’s and Huntington disease: Shared targets for drug development. Dagmar E. Ehrnhoefer, et al. Nat Rev Drug Discov. ;10(11):853-867. PMC3206090, F3
Pathway figure: Convergent pathogenic pathways in Alzheimer’s and Huntington disease: Shared targets for drug development
